MNXR142826: Enterobacterial common antigen polymerase (periplasm)

Reaction: Undecaprenyl-diphospho N-acetylglucosamine-N-acetylmannosaminuronate-N-acetamido-4,6-dideoxy-D-galactose (MNXM1104103) + (enterobacterial common antigen)x2 undecaprenyl-diphosphate (MNXM1137710) + 2 H(+) (MNXM1) = (enterobacterial common antigen)x3 undecaprenyl-diphosphate (MNXM1137718) + undecaprenyl diphosphate (MNXM1364680)
Mass and charge balanced.
Compounds:
- Undecaprenyl-diphospho N-acetylglucosamine-N-acetylmannosaminuronate-N-acetamido-4,6-dideoxy-D-galactose (MNXM1104103; biggM:unagamuf), C79H126N3O22P2, charge -3, SMILES CC(=O)NC1C(C)OC(OC2C(C(=O)[O-])OC(OC3C(CO)OC(OP(=O)([O-])OP(=O)([O-])OCC=C(C)CCC=C(C)CCC=C(C)CCC=C(C)CCC=C(C)CCC=C(C)CCC=C(C)CCC=C(C)CCC=C(C)CCC=C(C)CCC=C(C)C)C(NC(C)=O)C3O)C(NC(C)=O)C2O)C(O)C1O
- (enterobacterial common antigen)x2 undecaprenyl-diphosphate (MNXM1137710; biggM:eca2und), C103H162N6O37P2, charge -4, SMILES CC(=O)NC1C(C)OC(OC2C(C(=O)[O-])OC(OC3C(CO)OC(OC4C(O)C(OC5C(C(=O)[O-])OC(OC6C(CO)OC(OP(=O)([O-])OP(=O)([O-])OCC=C(C)CCC=C(C)CCC=C(C)CCC=C(C)CCC=C(C)CCC=C(C)CCC=C(C)CCC=C(C)CCC=C(C)CCC=C(C)CCC=C(C)C)C(NC(C)=O)C6O)C(NC(C)=O)C5O)OC(C)C4NC(C)=O)C(NC(C)=O)C3O)C(NC(C)=O)C2O)C(O)C1O
- H(+) (MNXM1; mnx:PROTON), H, charge 1, SMILES [H+]
- (enterobacterial common antigen)x3 undecaprenyl-diphosphate (MNXM1137718; biggM:eca3und), C127H198N9O52P2, charge -5, SMILES CC(=O)NC1C(C)OC(OC2C(C(=O)[O-])OC(OC3C(CO)OC(OC4C(O)C(OC5C(C(=O)[O-])OC(OC6C(CO)OC(OC7C(O)C(OC8C(C(=O)[O-])OC(OC9C(CO)OC(OP(=O)([O-])OP(=O)([O-])OCC=C(C)CCC=C(C)CCC=C(C)CCC=C(C)CCC=C(C)CCC=C(C)CCC=C(C)CCC=C(C)CCC=C(C)CCC=C(C)CCC=C(C)C)C(NC(C)=O)C9O)C(NC(C)=O)C8O)OC(C)C7NC(C)=O)C(NC(C)=O)C6O)C(NC(C)=O)C5O)OC(C)C4NC(C)=O)C(NC(C)=O)C3O)C(NC(C)=O)C2O)C(O)C1O
- undecaprenyl diphosphate (MNXM1364680; chebi:53042), C55H92O7P2, charge 0, SMILES CC(C)=CCCC(C)=CCCC(C)=CCCC(C)=CCCC(C)=CCCC(C)=CCCC(C)=CCCC(C)=CCCC(C)=CCCC(C)=CCCC(C)=CCOP(=O)(O)OP(=O)(O)O

The same reaction in each source database:
- BiGG ECAP2pp (Enterobacterial common antigen polymerase (periplasm)): (enterobacterial common antigen)x3 undecaprenyl-diphosphate + H+ + Undecaprenyl diphosphate = (enterobacterial common antigen)x2 undecaprenyl-diphosphate + Undecaprenyl-diphospho N-acetylglucosamine-N-acetylmannosaminuronate-N-acetamido-4,6-dideoxy-D-galactose
